Pathway figure: Metabolite Profiling of Macroalgae: Biosynthesis and Beneficial Biological Properties of Active Compounds
Paper: Metabolite Profiling of Macroalgae: Biosynthesis and Beneficial Biological Properties of Active Compounds. Maria Carpena, et al. Mar Drugs. 2024 Oct;22(10). PMC11509156, F3
Automatic matches of the figure's words to Homo sapiens gene names (unchecked): MT-TA, GC, PPOX

Caption: Overview of the biosynthetic pathway of the chlorophylls and phycobilins in macroalgae
